Organism: Homo sapiens
Category: Drug Action

## Compounds and other labels in the diagram
Cefalotin

Pathway: Cefalotin Drug Metabolism Action Pathway (PW144580)